Decitabine
Rattus norvegicus, Comparative Toxicogenomics Database, MeSH D000077209

Decitabine results in increased expression of mRNA:
- Alpl, Col10a1, Mmp13, Mmp3 (PMID 23385821)
- Adrb1 (PMID 22165287)
- Agtr2 (PMID 34536542)
- Bdnf (PMID 19476549)
- Cadm1 (PMID 21163286)
- Casp3 (PMID 31733319)
- Fhit (PMID 15937960)
- Hsd11b2 (PMID 15489962)
- Nqo1 (PMID 29889218)
- Nr5a1 (PMID 28964809)
- Sfn (PMID 15979784)
- Tp53 (PMID 21449042)

Decitabine results in decreased methylation of promoter:
- Hmgn5, Hpcal1 (PMID 22109888)
- Adrb1 (PMID 22165287)
- Cdkn1a (PMID 30649504)
- Fhit (PMID 15937960)
- Nqo1 (PMID 29889218)
- Sfn (PMID 15979784)
- Tp53 (PMID 21449042)

Decitabine results in decreased expression of mRNA:
- Acan, Col2a1 (PMID 23385821)
- Acta2, Col1a1 (PMID 22056649)

Decitabine results in decreased expression of protein:
- Atg5, Gsk3b, Prkce (PMID 34536542)
- Dnmt1 (PMID 23423710)

Decitabine results in increased expression of protein:
- AGTR1, Agtr2 (PMID 34536542)

Decitabine results in decreased methylation of gene:
- Cadm1 (PMID 21163286)
- Mt1a (PMID 2456160)

Decitabine results in decreased phosphorylation of protein:
- Mapk1, Mapk3 (PMID 30010033)

Decitabine results in increased activity of protein:
- Casp3 (PMID 23385821)

Decitabine affects the methylation of promoter:
- Cdh2 (PMID 17959753)

Decitabine results in decreased activity of protein:
- Dnmt1 (PMID 21449042)

Decitabine affects the expression of mRNA:
- Dnmt3b (PMID 24447120)

Interactions in context:
- Raloxifene Hydrochloride inhibits the reaction [Decitabine results in decreased expression of ACAN mRNA] (PMID 23385821)
- Decitabine inhibits the reaction [[PDGFB protein binds to PDGFB protein] which results in increased expression of ACTA2 protein] (PMID 30010033)
- Decitabine inhibits the reaction [TGFB1 protein results in increased expression of ACTA2 mRNA] (PMID 24211420)
- Decitabine inhibits the reaction [TGFB1 protein results in increased expression of ACTA2 protein] (PMID 24211420)
- [Decitabine affects the methylation of AEBP1 protein] which affects the expression of AEBP1 mRNA (PMID 18381416, 18381416)
- [Decitabine co-treated with Hydroxamic Acids analog] results in increased secretion of ALB protein (PMID 21445578)
- Raloxifene Hydrochloride inhibits the reaction [Decitabine results in increased expression of ALPL mRNA] (PMID 23385821)
- [Decitabine affects the methylation of AMN1 protein] which affects the expression of AMN1 mRNA (PMID 18381416, 18381416)
- [Decitabine co-treated with trichostatin A] inhibits the reaction [[2-amino-1-methyl-6-phenylimidazo(4,5-b)pyridine results in increased methylation of ANGPTL4 promoter] which results in decreased expression of ANGPTL4 mRNA] (PMID 21489049, 21489049)
- Decitabine inhibits the reaction [Cadmium Chloride results in decreased expression of APOE mRNA] (PMID 30185694)
- Decitabine inhibits the reaction [Cadmium results in decreased expression of APOE mRNA] (PMID 28315714)
- GW 3965 promotes the reaction [Decitabine inhibits the reaction [Cadmium Chloride results in decreased expression of APOE mRNA]] (PMID 30185694)
- Decitabine inhibits the reaction [Benzene results in increased expression of BAX mRNA] (PMID 21143203)
- [Paraquat co-treated with Decitabine] results in increased expression of BAX protein (PMID 22796470)
- Decitabine inhibits the reaction [Benzene results in decreased expression of BCL2 mRNA] (PMID 21143203)
- [Paraquat co-treated with Decitabine] results in decreased expression of BCL2 protein (PMID 22796470)
- Decitabine inhibits the reaction [Benzene results in increased expression of CASP3 mRNA] (PMID 21143203)
- Decitabine inhibits the reaction [Cadmium Chloride results in decreased cleavage of CASP3 protein] (PMID 22457795)
- Decitabine promotes the reaction [gibberellic acid results in increased expression of CASP3 mRNA] (PMID 31733319)
- gibberellic acid promotes the reaction [Decitabine results in increased expression of CASP3 mRNA] (PMID 31733319)
- Raloxifene Hydrochloride inhibits the reaction [Decitabine results in increased activity of CASP3 protein] (PMID 23385821)
- Decitabine inhibits the reaction [Cadmium Chloride results in decreased cleavage of CASP8 protein] (PMID 22457795)
- Decitabine inhibits the reaction [Cadmium Chloride results in decreased expression of CASP8 protein] (PMID 22457795)
- Decitabine inhibits the reaction [Cadmium Chloride results in increased methylation of CASP8 promoter] (PMID 22457795)
- [Decitabine co-treated with Hydroxamic Acids analog] results in decreased expression of CDK1 (PMID 21445578)
- Raloxifene Hydrochloride inhibits the reaction [Decitabine results in increased expression of COL10A1 mRNA] (PMID 23385821)
- Decitabine inhibits the reaction [[PDGFB protein binds to PDGFB protein] which results in increased expression of COL1A1 protein] (PMID 30010033)
- Decitabine inhibits the reaction [TGFB1 protein results in increased expression of COL1A1 mRNA] (PMID 24211420)
- Decitabine inhibits the reaction [TGFB1 protein results in increased expression of COL1A1 protein] (PMID 24211420)
- Raloxifene Hydrochloride promotes the reaction [Decitabine results in decreased expression of COL2A1 mRNA] (PMID 23385821)
- Decitabine inhibits the reaction [Dust results in increased expression of COL3A1 mRNA] (PMID 30815999)
- Decitabine inhibits the reaction [Palmitic Acid results in decreased expression of COX5A mRNA] (PMID 25436770)
- Decitabine inhibits the reaction [Palmitic Acid results in increased methylation of COX5A promoter] (PMID 25436770)
- [Decitabine co-treated with Hydroxamic Acids analog] results in increased expression of CYP1A1 (PMID 21445578)
- Decitabine promotes the reaction [6-formylindolo(3,2-b)carbazole results in increased expression of CYP1A1 mRNA] (PMID 31626383)
- Decitabine inhibits the reaction [Dust results in increased expression of DNMT1 mRNA] (PMID 30815999)
- Decitabine inhibits the reaction [Dust results in increased expression of DNMT1 protein] (PMID 30815999)
- Decitabine inhibits the reaction [TGFB1 protein results in increased expression of DNMT1 mRNA] (PMID 24211420)
- Decitabine inhibits the reaction [TGFB1 protein results in increased expression of DNMT1 protein] (PMID 24211420)
- Decitabine inhibits the reaction [Dust results in increased expression of DNMT3A mRNA] (PMID 30815999)
- Decitabine inhibits the reaction [Dust results in increased expression of DNMT3B mRNA] (PMID 30815999)
- [Decitabine affects the methylation of DYSF protein] which affects the expression of DYSF mRNA (PMID 18381416, 18381416)
- Decitabine inhibits the reaction [FOS protein results in decreased susceptibility to Cisplatin] (PMID 18314485)
- Decitabine inhibits the reaction [FOS protein results in decreased susceptibility to Hydrogen Peroxide] (PMID 18314485)
- Decitabine inhibits the reaction [bisphenol A results in decreased expression of GAD1 mRNA] (PMID 23791455)
- [Decitabine affects the methylation of GAS6 protein] which affects the expression of GAS6 mRNA (PMID 18381416, 18381416)
- Decitabine inhibits the reaction [[PDGFB protein binds to PDGFB protein] which results in decreased expression of H19 mRNA] (PMID 30010033)
- Decitabine inhibits the reaction [TGFB1 protein results in decreased expression of H19 mRNA] (PMID 27350269)
- [Decitabine results in decreased methylation of HMGN5 promoter] which results in increased expression of HMGN5 mRNA (PMID 22109888, 22109888)
- [Decitabine results in decreased methylation of HPCAL1 promoter] which results in increased expression of HPCAL1 mRNA (PMID 22109888, 22109888)
- Decitabine promotes the reaction [T-2 Toxin results in decreased methylation of IL11 promoter] (PMID 31279042)
- Decitabine promotes the reaction [T-2 Toxin results in increased expression of IL11 mRNA] (PMID 31279042)
- Decitabine promotes the reaction [T-2 Toxin results in increased expression of IL1B mRNA] (PMID 31279042)
- Decitabine promotes the reaction [T-2 Toxin results in increased expression of IL6 mRNA] (PMID 31279042)
- Decitabine promotes the reaction [T-2 Toxin results in increased expression of IL6 protein] (PMID 31279042)
- Decitabine inhibits the reaction [PDGFB protein results in increased phosphorylation of MAPK1 protein] (PMID 22056649)
- Decitabine inhibits the reaction [PDGFB protein results in increased phosphorylation of MAPK3 protein] (PMID 22056649)
- Decitabine inhibits the reaction [Dust results in increased expression of MBD2 mRNA] (PMID 30815999)
- Decitabine inhibits the reaction [Dust results in increased expression of MBD2 protein] (PMID 30815999)
- Decitabine inhibits the reaction [Dust results in increased expression of MECP2 mRNA] (PMID 30815999)
- Decitabine inhibits the reaction [Dust results in increased expression of MECP2 protein] (PMID 30815999)
- Decitabine inhibits the reaction [PDGFB protein results in increased expression of MECP2 mRNA] (PMID 22056649)
- Decitabine inhibits the reaction [Cadmium Chloride results in increased expression of MKI67 protein] (PMID 22457795)
- Raloxifene Hydrochloride inhibits the reaction [Decitabine results in increased expression of MMP13 mRNA] (PMID 23385821)
- Raloxifene Hydrochloride inhibits the reaction [Decitabine results in increased expression of MMP3 mRNA] (PMID 23385821)
- [Decitabine affects the methylation of NNAT protein] which affects the expression of NNAT mRNA (PMID 18381416, 18381416)
- [Decitabine results in decreased methylation of NQO1 promoter] which results in increased expression of NQO1 mRNA (PMID 29889218, 29889218)
- Decitabine inhibits the reaction [Cadmium results in decreased expression of NR1H3 mRNA] (PMID 28315714)
- GW 3965 promotes the reaction [Decitabine inhibits the reaction [Cadmium results in decreased expression of NR1H3 mRNA]] (PMID 28315714)
- Decitabine inhibits the reaction [[Genistein co-treated with daidzein co-treated with glycitin co-treated with genistin co-treated with daidzin co-treated with glycitein] results in decreased expression of NR5A1 mRNA] (PMID 28964809)
- [Decitabine affects the methylation of OCM protein] which affects the expression of OCM mRNA (PMID 18381416, 18381416)
- Decitabine inhibits the reaction [PDGFB protein results in decreased expression of RASAL1 mRNA] (PMID 22056649)
- Decitabine inhibits the reaction [PDGFB protein results in decreased expression of RASAL1 protein] (PMID 22056649)
- Decitabine inhibits the reaction [TGFB1 protein results in increased phosphorylation of SMAD2 protein] (PMID 24211420)
- Decitabine inhibits the reaction [TGFB1 protein results in increased phosphorylation of SMAD3 protein] (PMID 24211420)
- Decitabine inhibits the reaction [TGFB1 protein results in decreased expression of SMAD7 mRNA] (PMID 24211420)
- Decitabine inhibits the reaction [TGFB1 protein results in decreased expression of SMAD7 protein] (PMID 24211420)
- Decitabine inhibits the reaction [TGFB1 protein results in increased methylation of SMAD7 promoter] (PMID 24211420)
- Decitabine inhibits the reaction [Cadmium Chloride results in increased expression of TGFB1] (PMID 22457795)
- [Decitabine affects the methylation of TGFBR2 protein] which affects the expression of TGFBR2 mRNA (PMID 18381416, 18381416)
- Decitabine inhibits the reaction [Dust results in decreased expression of THY1 mRNA] (PMID 30815999)
- Decitabine inhibits the reaction [Dust results in decreased expression of THY1 protein] (PMID 30815999)
- Decitabine inhibits the reaction [Cadmium Chloride results in increased expression of TNF protein] (PMID 22457795)
- Decitabine promotes the reaction [T-2 Toxin results in decreased methylation of TNF promoter] (PMID 31279042)
- Decitabine promotes the reaction [T-2 Toxin results in increased expression of TNF mRNA] (PMID 31279042)

Effects on cell and tissue processes:
- [Decitabine co-treated with T-2 Toxin] results in increased apoptotic process, in Liver, Cell Line (PMID 31279042)
- Decitabine results in increased apoptotic process, in Testis (PMID 20137407, 21449042)
- Decitabine results in increased apoptotic process, in Knee, Cartilage, Chondrocytes, Cells, Cultured (PMID 23385821)
- [Decitabine results in increased apoptotic process] which results in increased activity of CASP3 protein, in Knee, Cartilage, Chondrocytes, Cells, Cultured (PMID 23385821)
- Raloxifene Hydrochloride inhibits the reaction [[Decitabine results in increased apoptotic process] which results in increased activity of CASP3 protein], in Knee, Cartilage, Chondrocytes, Cells, Cultured (PMID 23385821)
- Decitabine results in decreased C-5 methylation of cytosine, in Heart Ventricles (PMID 34536542)
- Decitabine promotes the reaction [Cisplatin results in increased cell death], in Kidney, Cells (PMID 27543423)
- Decitabine results in increased cell death, in Kidney, Cells (PMID 27543423)
- Decitabine inhibits the reaction [Cadmium results in increased cell migration], in Liver, Cell Line (PMID 28315714)
- [Decitabine co-treated with Hydroxamic Acids analog] results in decreased cell population proliferation, in Hepatocytes, Cells, Cultured (PMID 21445578)
- Decitabine promotes the reaction [1-Methyl-4-phenylpyridinium results in decreased cell population proliferation], in Mesencephalon, Neurons, Cell Line, Transformed (PMID 23441691)
- Decitabine promotes the reaction [Cisplatin results in decreased cell population proliferation], in Kidney, Cells (PMID 27543423)
- Decitabine promotes the reaction [Oxidopamine results in decreased cell population proliferation], in Mesencephalon, Neurons, Cell Line, Transformed (PMID 23441691)
- Decitabine promotes the reaction [Rotenone results in decreased cell population proliferation], in Mesencephalon, Neurons, Cell Line, Transformed (PMID 23441691)
- Decitabine results in decreased cell population proliferation, in Mesencephalon, Neurons, Cell Line, Transformed (PMID 23441691)
- Decitabine results in decreased cell population proliferation, in Kidney, Cells (PMID 27543423)
- Decitabine results in increased cell population proliferation, in Testis (PMID 10987184)
- Decitabine promotes the reaction [T-2 Toxin results in decreased cellular metabolic process], in Liver, Cell Line (PMID 31279042)
- Decitabine results in decreased DNA methylation, in Testis (PMID 20137407)
- Decitabine affects DNA methylation on cytosine within a CG sequence, in Heart Ventricles (PMID 34536542)
- [Decitabine affects DNA methylation on cytosine within a CG sequence] which results in decreased methylation of AGTR1 promoter, in Heart Ventricles (PMID 34536542)
- [Decitabine affects DNA methylation on cytosine within a CG sequence] which results in decreased methylation of AGTR2 promoter, in Heart Ventricles (PMID 34536542)
- Decitabine results in decreased DNA-methyltransferase activity, in Heart Ventricles (PMID 34536542)
- Decitabine inhibits the reaction [bisphenol A affects gamma-aminobutyric acid signaling pathway], in Amygdala (PMID 23791455)
- Decitabine results in increased histone H3-K14 acetylation, in Kidney, Cells (PMID 27543423)
- Decitabine results in increased histone H3-K9 acetylation, in Kidney, Cells (PMID 27543423)
- Decitabine inhibits the reaction [DNMT1 protein affects positive regulation of tissue remodeling], in Respiratory System, Myocytes, Smooth Muscle, Cells, Cultured (PMID 23423710)
- Decitabine results in decreased spermatogenesis, in Testis (PMID 20137407)
